Genomic pathways of estrogen and EDCs in ER-dependent signaling mechanisms
Diverse animal models to examine potential role(s) and mechanism of endocrine disrupting chemicals on the tumor progression and prevention: Do they have tumorigenic or anti-tumorigenic property?. Min-Ah Park, et al. Lab Anim Res. 2011 Dec;27(4):265-273. PMC3251756, F1

Genomic pathways of estrogen and EDCs in ER-dependent signaling mechanisms. Estrogen and EDCs can lead to cell proliferation in the genomic pathway in which ER dimers directly bind to EREs following ligands binding or ERs interact with other transcription factors (TFs), including AP-1, by action of transcription factor cross-talk. EDCs can compete with estrogen in ERs binding and induce estrogenic effects.

Text mining of the figure suggests these Homo sapiens genes: CCND3, PGF, VEGFC, CCND1, VEGFB, TF, VEGFA, CCND2, VEGFD
